Ligand: fibroblast growth factor 9 (FGF9)
Organism: Homo sapiens

Receptors in cell-cell communication lists:
FGFR1-4: listed by Kirouac 2010